MNXR155889: DM CE5025

Reaction: 5-S-glutathionyl-dopamine (MNXM164351) [side 1] = 5-S-glutathionyl-dopamine (MNXM164351) [side 2]
Mass and charge balanced. Transport between compartments.
Compounds:
- 5-S-glutathionyl-dopamine (MNXM164351; biggM:CE5025), C18H26N4O8S, charge 0, SMILES NCCC1=CC(SC[C@H](NC(=O)CC[C@H](N)C(=O)O)C(=O)NCC(=O)O)=C(O)C(O)=C1

The same reaction in each source database:
- BiGG DM_CE5025_c (DM CE5025): 5-S-glutathionyl-dopamine [model boundary] = 5-S-glutathionyl-dopamine [cytosol]
- BiGG EX_CE5025_e (Exchange of 5-S-Glutathionyl-Dopamine): 5-S-glutathionyl-dopamine [model boundary] = 5-S-glutathionyl-dopamine [extracellular]
